Pathway figure: Antioxidant capacities and non-volatile metabolites changes after solid-state fermentation of soybean using oyster mushroom (Pleurotus ostreatus) mycelium
Paper: Antioxidant capacities and non-volatile metabolites changes after solid-state fermentation of soybean using oyster mushroom (Pleurotus ostreatus) mycelium. Mengxin He, et al. Front Nutr. 2024;11(NA). PMC11660803, F6

Caption: Biosynthetic pathway map of differential metabolites associated with antioxidant activity
